superpathway of choline biosynthesis

Source: MetaCyc pathway diagram

Identifier: PWY-4762

Processes:
1. ser + H+ => ethanolamine + CO2
   catalysed by: serine decarboxylase
2. ATP + ethanolamine => O-phosphoethanolamine + H+ + ADP
   catalysed by: ethanolamine kinase (inhibited by iodoacetamide, EDTA, N-ethylmaleimide); EKI 1 [cytoplasm]; ethanolamine kinase (needs or is activated by EGTA) (inhibited by Ca2+, o-phenanthroline); ethanolamine kinase
3. O-phosphoethanolamine + SAM => N-methylethanolamine phosphate + H+ + SAH
   catalysed by: phosphoethanolamine N-methyltransferase; P-EAMT
4. SAM + N-methylethanolamine phosphate => SAH + H+ + N-dimethylethanolamine phosphate
   catalysed by: P-EAMT; phosphoethanolamine N-methyltransferase
5. SAM + N-dimethylethanolamine phosphate => H+ + SAH + phosphocholine
   catalysed by: phosphoethanolamine N-methyltransferase; P-EAMT
6. H+ + CTP + phosphocholine => CDP-choline + diphosphate
   catalysed by: cholinephosphate cytidylyltransferase (needs or is activated by (indol-3-yl)acetate); cholinephosphate cytidylyltransferase; CCT A; LicC (needs or is activated by Mg2+) (inhibited by Ca2+); CTP:phosphocholine cytidylyltransferase/choline kinase; choline-phosphate cytidylyltransferase
7. a 1,2-diacyl-sn-glycerol + CDP-choline <=> H+ + CMP + a phosphatidylcholine
   catalysed by: aminoalcoholphosphotransferase (inhibited by CMP, Ca2+); cholinephosphotransferase 1 (needs or is activated by Mg2+, a phospholipid) (inhibited by octyl β-D-glucopyranoside, CMP, decylglucoside); TDE_0021; hCEPT1 [endoplasmic reticulum membrane]; CDP-choline:1,2-diacylglycerol cholinephosphotransferase; CDP-choline:1,2-diacylglycerol cholinephosphotransferase (inhibited by CDP-choline, CDP-ethanolamine)
8. H2O + a phosphatidylcholine => H+ + a 1,2-diacyl-sn-glycerol 3-phosphate + choline
   catalysed by: PLD (needs or is activated by oleate [membrane], a 1-phosphatidyl-1D-myo-inositol 4,5-bisphosphate [membrane], Ca2+ [membrane]); phospholipase D; PLD (needs or is activated by a 1-phosphatidyl-1D-myo-inositol 4,5-bisphosphate, an L-1-phosphatidylethanolamine, Ca2+) (inhibited by a neomycin); PLD; hPLD1 [membrane]; PLD (needs or is activated by a 1-phosphatidyl-1D-myo-inositol 4,5-bisphosphate); phospholipase D (needs or is activated by Ca2+, an L-1-phosphatidylethanolamine, a 1-phosphatidyl-1D-myo-inositol 4,5-bisphosphate) (inhibited by a neomycin)
9. H2O + phosphocholine => choline + phosphate
   catalysed by: PhoA; phosphocholine phosphatase; phosphoethanolamine/phosphocholine phosphatase
10. ethanolamine + SAM => H+ + N-monomethylethanolamine + SAH
   catalysed by: ethanolamine N-methyltransferase [cytoplasm] (needs or is activated by Mg2+ [cytoplasm]) (inhibited by Ca2+ [cytoplasm], ethanolamine [cytoplasm])
11. SAM + N-monomethylethanolamine => SAH + N-dimethylethanolamine + H+
   catalysed by: ethanolamine N-methyltransferase
12. SAM + N-dimethylethanolamine => choline + SAH + H+
   catalysed by: ethanolamine N-methyltransferase
